non-specific riboncleoside hydrolase
KEGG ortholog K12700
Symbol: rihC
EC: 3.2.2.-

Reactions catalysed
Uridine + H2O <=> Uracil + D-Ribose (R01080)
Cytidine + H2O <=> Cytosine + D-Ribose (R02137)

Pathways
Pyrimidine metabolism (map00240)
Metabolic pathways (map01100)
Nucleotide metabolism (map01232)

Genes in model organisms
Escherichia coli K-12 MG1655: rihC

Cross-references
COG: COG1957

References
Petersen C and Moller LB. The RihA, RihB, and RihC ribonucleoside hydrolases of Escherichia coli. Substrate specificity, gene expression, and regulation. J Biol Chem 276:884-94 (2001) doi:10.1074/jbc.M008300200
